Reaction: Reduced thioredoxin + 3'-Phosphoadenylyl sulfate <-> Oxidized thioredoxin + Adenosine 3',5'-bisphosphate + Sulfite (SABIO-RK)